Pathway figure: Antioxidant Effect of Chrysanthemum morifolium (Chuju) Extract on H2O2-Treated L-O2 Cells as Revealed by LC/MS-Based Metabolic Profiling
Paper: Antioxidant Effect of Chrysanthemum morifolium (Chuju) Extract on H2O2-Treated L-O2 Cells as Revealed by LC/MS-Based Metabolic Profiling. Ge Zhan, et al. Antioxidants (Basel). 2022 Jun;11(6):1068. PMC9219928, F7

Caption: H2O2 and chrysanthemum extract regulated metabolic pathway. FC: fold change; Con.: control; H2O2: 7 mM H2O2; 2400 + H2O2: 2400 μg/mL chrysanthemum extract and 7 mM H2O2. Green represents the presence of enzymes in the human body.
